Organism: Homo sapiens
Category: Metabolite Pathway / Metabolic

## Reactions and transport
1. Ethanolamine + Adenosine triphosphate => Adenosine diphosphate + Hydrogen Ion + O-Phosphoethanolamine; catalysed by Choline kinase alpha (CHKA); EC 2.7.1.82
2. Cytidine triphosphate + O-Phosphoethanolamine => CDP-Ethanolamine + Pyrophosphate; catalysed by Ethanolamine-phosphate cytidylyltransferase (PCYT2); EC 2.7.7.14
3. CDP-Ethanolamine + DG(9M5/11M3/0:0) => Cytidine monophosphate + PE(9M5/11M3); catalysed by Choline/ethanolaminephosphotransferase 1 (CEPT1)
4. PE(9M5/11M3) + S-Adenosylmethionine => S-Adenosylhomocysteine + PE-NMe(9M5/11M3); catalysed by Phosphatidylethanolamine N-methyltransferase (PEMT)
5. PE-NMe(9M5/11M3) + S-Adenosylmethionine => S-Adenosylhomocysteine + PE-NMe2(9M5/11M3); catalysed by Phosphatidylethanolamine N-methyltransferase (PEMT); EC 2.1.1.71
6. PE-NMe2(9M5/11M3) + S-Adenosylmethionine => S-Adenosylhomocysteine + PC(9M5/11M3); catalysed by Phosphatidylethanolamine N-methyltransferase (PEMT); EC 2.1.1.71
7. Choline + Adenosine triphosphate => Adenosine diphosphate + Phosphorylcholine; catalysed by Choline kinase alpha (CHKA)
8. Cytidine triphosphate + Phosphorylcholine => CDP-Choline + Pyrophosphate; catalysed by Choline-phosphate cytidylyltransferase A (PCYT1A); EC 2.7.7.15
9. CDP-Choline + DG(9M5/11M3/0:0) => Cytidine monophosphate + Hydrogen Ion + PC(9M5/11M3); catalysed by Choline/ethanolaminephosphotransferase 1 (CEPT1)
10. PS(9M5/11M3) => PE(9M5/11M3) + Carbon dioxide; catalysed by Phosphatidylserine decarboxylase proenzyme (PISD)

## Proteins
Phosphatidylethanolamine N-methyltransferase (PEMT, Q9UBM1); Phosphatidylserine decarboxylase proenzyme (PISD, Q9UG56); Ethanolamine-phosphate cytidylyltransferase (PCYT2, Q99447); Choline/ethanolaminephosphotransferase 1 (CEPT1, Q9Y6K0); Choline kinase alpha (CHKA, P35790); Choline-phosphate cytidylyltransferase A (PCYT1A, P49585)

## Metabolites
Adenosine diphosphate; Adenosine triphosphate; CDP-Choline; CDP-Ethanolamine; Carbon dioxide; Choline; Cytidine monophosphate; Cytidine triphosphate; DG(9M5/11M3/0:0); Ethanolamine; Hydrogen Ion; O-Phosphoethanolamine; PC(9M5/11M3); PE(9M5/11M3); PE-NMe(9M5/11M3); PE-NMe2(9M5/11M3); PS(9M5/11M3); Phosphorylcholine; Pyrophosphate; S-Adenosylhomocysteine; S-Adenosylmethionine

## Description
Phosphatidylcholines (PC) are a class of phospholipids that incorporate a phosphocholine headgroup into a diacylglycerol backbone. They are the most abundant phospholipid in eukaryotic cell membranes and has both structural and signalling roles. In eukaryotes, there exist two phosphatidylcholine biosynthesis pathways: the Kennedy pathway and the methylation pathway. The Kennedy pathway begins with the direct phosphorylation of free choline into phosphocholine followed by conversion into CDP-choline and subsequently phosphatidylcholine. It is the major synthesis route in animals. The methylation pathway involves the 3 successive methylations of phosphatidylethanolamine to form phosphatidylcholine. The first reaction of the Kennedy pathway involves the cytosol-localized enzyme choline/ethanolamine kinase catalyzing the conversion of choline into phosphocholine. Second, choline-phosphate cytidylyltransferase, localized to the endoplasmic reticulum membrane, catalyzes the conversion of phosphocholine to CDP-choline. Last, choline/ethanolaminephosphotransferase catalyzes phosphatidylcholine biosynthesis from CDP-choline. It requires either magnesium or manganese ions as cofactors. A parallel Kennedy pathway forms phosphatidylethanolamine from ethanolamine - the only difference being a different enzyme, ethanolamine-phosphate cytidylyltransferase, catalyzing the second step. Phosphatidylethanolamine is also synthesized from phosphatidylserine in the mitochondrial membrane by phosphatidylserine decarboxylase. Phosphatidylethanolamine funnels into the methylation pathway in which phosphatidylethanolamine N-methyltransferase (PEMT) then catalyzes three sequential N-methylation steps to convert phosphatidylethanolamine to phosphatidylcholine. PEMT uses S-adenosyl-L-methionine as a methyl donor.

## References
PMID 19915674, PMID 22791820, PMID 10893425, PMID 24387990, PMID 24387991, PMID 7918629, PMID 9083101, PMID 14702039

Pathway: Phosphatidylcholine Biosynthesis PC(9M5/11M3) (SMP0030318, PW031200)